Candidate Mus musculus genes, from OCR of the figure and alias matching: hsh, hs, Ero1a

Caption: The Ero1α-PDI-mediated oxidative protein-folding pathway. PDI is reoxidized by Ero1α, a FAD-binding oxidase. Ero1α transfers electrons from PDI to FAD with oxygen being the final electron acceptor.
Paper: From structure to redox: the diverse functional roles of disulfides and implications in disease. Tyler J. Bechtel, et al. Proteomics. ;17(6):10.1002/pmic.201600391. PMC5367942, F2
Pathway figure: The Ero1Alpha-PDI-mediated oxidative protein-folding pathway
